Pathway figure: Non-alcoholic fatty liver disease (NAFLD) pathway view
Paper: Analysis of Time-Series Gene Expression Data to Explore Mechanisms of Chemical-Induced Hepatic Steatosis Toxicity. Alejandro Aguayo-Orozco, et al. Front Genet. 2018;9:396. PMC6153316, F1

Caption: Non-alcoholic fatty liver disease (NAFLD) pathway view. After a GAGE analysis of the gene expression data amongst the highest scored pathways (p < 0.05). All the compounds suspected to produce steatosis at middle concentration and time 8 h are plotted. All the gene expressions have been normalized from –1 to 1, centered at 0. Green boxes correspond to a down regulation of the genes by a chemical and red box an up-regulation of the genes.
